ATXN2: innate immunity interactions
Curated in InnateDB. Organism: Homo sapiens.

- ATXN2 interacts with TIA1 (physical association). anti bait coimmunoprecipitation, epithelial cell, embryonic kidney cell line, PMID 27240544
- BMI1 interacts with ATXN2 (physical association). coimmunoprecipitation, epithelial cell, prostate gland, PMID 24457600; affinity chromatography technology, PMID 24457600
- Complex of 5 interactors (physical association). anti bait coimmunoprecipitation, epithelial cell, embryonic kidney cell line, PMID 27240544
- ISG15 physically interacts with ATXN2 (physical interaction). coimmunoprecipitation, epithelial cell, cervical cancer cell line, PMID 16009940